Organism: Homo sapiens

Regulation collected from pathway and interaction resources:
1. E2F4 (Transcription factor E2F4) regulates transcription of [this gene product] [HTRIdb; PMID 17531812]
2. FOXP3 (Forkhead box protein P3) regulates transcription of [this gene product] [HTRIdb; PMID 20554955]

Intercellular roles and location: intracellular

Target: PPWD1
Identifier: Q96BP3
Protein name: Peptidylprolyl isomerase domain and WD repeat-containing protein 1